MNXR171447: reaction in the MetaNetX namespace

Reaction: a 5-methyl-2'-deoxycytidine in DNA + L-ascorbate + O2 = a (8S,9S)-5-glyceryl-2'-deoxycytidine in DNA + CO2 + glyoxylate
Not balanced or not checked.
Compounds:
- a 5-methyl-2'-deoxycytidine in DNA (MNXM1090308; rheaG:11370)
- L-ascorbate (MNXM727871; chebi:38290), C6H7O6, charge -1, SMILES O=C1O[C@H]([C@@H](O)CO)C([O-])=C1O
- O2 (MNXM735438; chebi:15379), O2, charge 0, SMILES O=O
- a (8S,9S)-5-glyceryl-2'-deoxycytidine in DNA (MNXM1091093; rheaG:15515)
- CO2 (MNXM13; chebi:16526), CO2, charge 0, SMILES O=C=O
- glyoxylate (MNXM69; chebi:36655), C2HO3, charge -1, SMILES O=CC(=O)[O-]

The same reaction in each source database:
- Rhea 60132: a 5-methyl-2'-deoxycytidine in DNA + L-ascorbate + O2 = a (8S,9S)-5-glyceryl-2'-deoxycytidine in DNA + glyoxylate + CO2
